MNXR120629: reaction in the MetaNetX namespace

Reaction: S-adenosyl-L-homocysteine + H(+) + chondrochloren B = S-adenosyl-L-methionine + chondrochloren A
Mass and charge balanced.
EC numbers: 2.1.1.M7

The same reaction in each source database:
- MetaCyc RXN-17065: S-adenosyl-L-methionine + chondrochloren A => chondrochloren B + S-adenosyl-L-homocysteine + H+
- ModelSEED rxn46863: S-Adenosyl-L-methionine + chondrochloren A = S-Adenosyl-homocysteine + H+ + chondrochloren B
